Text mining of the figure suggests these Homo sapiens genes: MICE, MDK, TNF, RUNX2
Text mining of the figure suggests these Mus musculus genes: Mdk, Tnf, Il1, alp, Runx2

Caption: Schematic representation of MDK alleviating bone loss. MDK is significantly elevated in the serum of postmenopausal osteoporotic women and ovariectomized mice. Due to estrogen deficiency, iMDK alleviates bone loss by promoting bone formation and inhibiting inflammatory factors. Recombinant MDK protein inhibits osteogenic differentiation through the PI3K/AKT signaling pathway and up-regulates inflammatory factors IL-6, TNF-α, and IL-1β via the NF-κB signaling pathway
Paper: Targeting MDK alleviates bone loss via dual regulation of osteogenic differentiation and inflammatory cytokine expression. Xieyidai Ruze, et al. Genes Dis. 2026 May;13(3). PMC12886531, F7
Pathway figure: MDK alleviating bone loss
